BioModels MODEL1911270002: Yu2019 - A mathematical model of tumor-immune interactions with an immune checkpoint inhibitor

Organism: Mus musculus
Publication: doi:10.1016/j.amc.2019.06.037
Annotated as: NCIT:C15411, NCIT:C20464, NCIT:C15438

This is a mathematical model investigating interactions among malignant tumor cells, CD4+ T cells, anti-tumor cytokines (specifically IFN-gamma), and the immune checkpoint inhibitor CTLA-4 to assess the importance of immune checkpoints in mediating tumor regression.
Publication: A mathematical model of tumor-immune interactions with an immune checkpoint inhibitor | Yu, J.-L., Jang, S.R.-J. | Applied Mathematics and Computation , 12/ 2019 , Volume 362 , DOI: 10.1016/j.amc.2019.06.037 | Department of Data Science and Big Data Analytics, Providence University, Taichung City, 43301, Taiwan | Blockade of immune checkpoints has recently been shown as a revolutionary strategy in the fight against cancers. Based on recent mouse experiments and clinical trials, large tumors can be completely suppressed with an additional blockade of immune checkpoints. We construct mathematical models capturing key interactions among malignant tumor cells, CD4+ T cells, anti-tumor cytokines, and immune checkpoint inhibitor of CTLA-4 to explore the importance of immune checkpoints on regression of tumor. Our study shows that blockade of immune checkpoints plays essential roles in immune responses. Continuous and one day pulse immune therapies by either T cells, anti-tumor cytokines, anti-CTLA-4 or a joint therapy are administered to exam the effectiveness of immune therapies. Our investigation indicates anti-tumor cytokine is potentially a key factor in determining the future of the malignant tumor. The malignant tumor can be suppressed thoroughly with reasonable dosages of anti-tumor cytokines if pre-radiation along with anti-CTLA-4 therapy are implemented.

Compartments: compartment (size 1)

Species
- x: initial 250000
- y: initial 0
- z: initial 0
- w: initial 0

Reactions
1. Tumor_Growth: (nothing) => x
   rate = compartment * Function_for_Tumor_Growth(r, x, K)
2. Tumor_Death_Cytokines: x => (nothing)
   modifier: z (raises the rate)
   rate = compartment * Function_for_Tumor_Death_Cytokines(delta, x, z, m)
3. Th_Proliferation: (nothing) => y
   modifiers: x (raises the rate), z (raises the rate), w (lowers the rate)
   rate = compartment * Function_for_Th_Proliferation(beta, x, z, eta, nu, w)
4. Th_Apoptosis: y => (nothing)
   rate = compartment * a * y
5. IFN-gamma_Production: (nothing) => z
   modifiers: x (raises the rate), y (raises the rate), w (lowers the rate)
   rate = compartment * Function_for_IFN_gamma_Production(alpha, x, y, b, w)
6. IFN-gamma_Decay: z => (nothing)
   rate = compartment * mu * z
7. CTLA-4_Expression: (nothing) => w
   modifier: y (raises the rate)
   rate = compartment * Function_for_CTLA_4_Expression(c, y, u)
8. CTLA-4_Decay: w => (nothing)
   rate = compartment * d * w
9. Th_Treatment: (nothing) => y
   rate = compartment * Constant_flux__irreversible(I_2)
10. IFN-gamma_Treatment: (nothing) => z
   rate = compartment * Constant_flux__irreversible(I_3)

Rules and equations
- I_2 = {I_2_Dosage if time >= 11 and time <= 21; otherwise 0}

Functions
- Constant_flux__irreversible(v) = v
- Function_for_Tumor_Growth(r, x, K) = r * x * (1 - x / K)
- Function_for_IFN_gamma_Production(alpha, x, y, b, w) = alpha * x * y / (1 + b * w)
- Function_for_Tumor_Death_Cytokines(delta, x, z, m) = delta * x * z / (m + x)
- Function_for_CTLA_4_Expression(c, y, u) = c * (1 - u) * y
- Function_for_Th_Proliferation(beta, x, z, eta, nu, w) = beta * x * z / ((x + eta) * (1 + nu * w))

Parameters
r = 0.514; K = 9.8039e+08; delta = 0.2; m = 100000; a = 0.1; beta = 0.09; eta = 1000; nu = 0.001; alpha = 9; b = 0.001; mu = 34; c = 5000
d = 8.3178; u = 0.5; I_3 = 0; I_2_Dosage = 10